Pathway: polypeptide chain elongation
Organism: Escherichia coli O139:H28 (strain E24377A / ETEC)

Class: Protein biosynthesis

Member: Elongation factor P, gene efp (EcE24377A_4704), UniProt A7ZV18
  Location: Cytoplasm
  Function: Involved in peptide bond synthesis. Alleviates ribosome stalling that occurs when 3 or more consecutive Pro residues or the sequence PPG is present in a protein, possibly by augmenting the peptidyl transferase activity of the ribosome. Modification of Lys-34 is required for alleviation.
  Evidence for the pathway: by sequence model
Member: Elongation factor protein EfpL, gene efpL (EcE24377A_2469), UniProt A7ZNZ5
  Location: Cytoplasm
  Function: Involved in peptide bond synthesis. Alleviates ribosome stalling at di-proline-containing sequences; in rare cases stalled nascent peptides lacking di-Pro can also be rescued.
  Evidence for the pathway: by sequence model
